1-Linoleoylglycerophosphocholine (cpd02531) in ModelSEED biochemistry

formula C26H50NO7P, charge 0, mass 519.0; SMILES CCCCC/C=C\C/C=C\CCCCCCCC(=O)OC[C@@H](O)COP(=O)([O-])OCC[N+](C)(C)C; InChIKey SPJFYYJXNPEZDW-FTJOPAKQSA-N

Synonyms: (2R)-2-hydroxy-3-[(9Z,12Z)-octadeca-9,12-dienoyloxy]propyl 2-(trimethylammonio)ethyl phosphate; (2R)-2-hydroxy-3-[(9Z,12Z)-octadeca-9,12-dienoyloxy]propyl 2-(trimethylazaniumyl)ethyl phosphate; 1-(9Z,12Z)-octadecadienoyl-sn-glycero-3-phosphocholine; 1-(9Z,12Z-octadecadienoyl)-glycero-3-phosphocholine; 1-18:2-2-lysophosphatidylcholine; 1-18:2-lysoPC; 1-18:2-lysophosphatidylcholine; 1-Linoleoyl-glycero-3-phosphocholine

KEGG C04100; MetaCyc CPD-8347; ChEBI 28733

Formed in:
- H2O [inside] + ATP [inside] + 1-Linoleoylglycerophosphocholine [inside] => ADP [inside] + Phosphate [inside] + H+ [inside] + 1-Linoleoylglycerophosphocholine [outside] (rxn18284, EC 3.6.3.1)
- H2O + 1-16:0-2-18:2-phosphatidylcholine => H+ + Palmitate + 1-Linoleoylglycerophosphocholine (rxn47182)
- H2O + 1,2-(9Z,12Z-octadecadienoyl)-sn-glycero-3-phosphocholine => H+ + Linoleate + 1-Linoleoylglycerophosphocholine (rxn54094)
- 1-Oleoylglycerophosphocholine + 1,2-(9Z,12Z-octadecadienoyl)-sn-glycero-3-phosphocholine <=> 1-Linoleoylglycerophosphocholine + 1-(9Z-octadecenoyl)-2-(9Z,12Z-octadecadienoyl)-sn-glycero-3-phosphocholine (rxn56314)
- 1,2-(9Z,12Z-octadecadienoyl)-sn-glycero-3-phosphocholine + 1-14:0-2-lysophosphatidylcholine <=> 1-Linoleoylglycerophosphocholine + 1-tetradecanoyl-2-(9Z,12Z-octadecadienoyl)-sn-glycero-3-phosphocholine (rxn56315)
- 1,2-(9Z,12Z-octadecadienoyl)-sn-glycero-3-phosphocholine + 1'-[1,2-di-(9Z,12Z-octadecadienoyl)-sn-glycero-3-phospho]-3'-[1-(9Z,12Z-octadecadienoyl)-sn-glycero-3-phospho]-glycerol <=> 1-Linoleoylglycerophosphocholine + 1',3'-bis-[1,2-di-(9Z,12Z-octadecadienoyl)-sn-glycero-3-phospho]-glycerol (rxn56319)
Consumed in:
- H2O + 1-Linoleoylglycerophosphocholine => H+ + Phosphocholine + 1-(9Z,12Z-octadecadienoyl)-sn-glycerol (rxn51321)
- H2O + 1-Linoleoylglycerophosphocholine => H+ + Choline + 1-(9Z,12Z)-octadecadienoyl-sn-glycero-3-phosphate (rxn51326)
- 1-Linoleoylglycerophosphocholine + 1'-[1,2-di-(9Z-octadecenoyl)-sn-glycero-3-phospho]-3'-[1-(9Z-octadecenoyl)-2-(9Z,12Z-octadecadienoyl)-sn-glycero-3-phospho]-glycerol <=> 1,2-(9Z,12Z-octadecadienoyl)-sn-glycero-3-phosphocholine + 1'-[1,2-di-(9Z-octadecenoyl)-sn-glycero-3-phospho]-3'-[1-(9Z-octadecenoyl)-sn-glycero-3-phospho]-glycerol (rxn56391)